Pathway: D-tagatose 6-phosphate degradation
Organism: Streptococcus sanguinis (strain SK36)

Class: Carbohydrate metabolism

Sub-pathway: D-glyceraldehyde 3-phosphate and glycerone phosphate from D-tagatose 6-phosphate
Step 1 of 2: Tagatose-6-phosphate kinase, gene lacC (SSA_1697), UniProt A3CPH5, EC 2.7.1.144
  D-tagatofuranose 6-phosphate + ATP = D-tagatofuranose 1,6-bisphosphate + ADP + H(+) [RHEA:12420]
  Evidence for the pathway: by sequence model
